# SETDB1
Organism: Homo sapiens

Complexes listed under this subunit:
1. SETDB1-DNMT3A complex: SETDB1, DNMT3A [CORUM; PMID 16682412]
2. SETDB1-DNMT3B complex: SETDB1, DNMT3B [CORUM; PMID 16682412]
3. SETDB1 x2 [PDB; PDB:7caj, PDB:8uwp, PDB:7cjt, PDB:7cd9, PDB:7c9n]
4. MBD1-MCAF1-SETDB1 complex: SETDB1, ATF7IP, MBD1 [CORUM, Compleat; PMID 15691849]
5. HT_DM_Cluster244: SETDB1, ATF7IP2, ATF7IP, ARL14EP, SETDB2 [Compleat; PMID 22036573]
6. SETDB1-containing HMTase complex: SETDB1, ATF7IP [CORUM, Compleat, hu.MAP3; PMID 14536086]